Prolonged TLR9 activation leads to NLRP3 inflammasome activity, increased
Key event relationship 2433, AOP-Wiki
Upstream event: Prolonged TLR9 activation
Downstream event: NLRP3 inflammasome activity, increased

Part of:
- Dysregulated prolonged Toll Like Receptor 9 (TLR9) activation leading to Multi Organ Failure involving Acute Respiratory Distress Syndrome (ARDS) (AOP 377)